Organism: Rattus norvegicus
Source: iPTMnet
Note: the organism is that of the substrates

Substrates (phosphorylation sites) (1):
- Myf6 (myogenic factor 6): S220 (PRO); S221 (PRO); T99 (PRO); PMID 8413199

Enzyme: PR:000002210
